SAH_riboswitch regulon
Acidovorax sp. JS42, RegPrecise 3

Biological process: Methionine metabolism
Effector: S-adenosylhomocysteine
Regulator family: RF01057
Regulog: SAH_riboswitch - Comamonadaceae
Regulator type: RNA regulatory element
Size: 4 genes in 2 operons
Method: comparative genomics reconstruction; positions are relative to the first gene's start codon

Regulated operons:
Operon metH
  Element: TTCCCGAGGAGCGCT... at -202 (score 25.9)
  metH (Ajs_0147): 5-methyltetrahydrofolate--homocysteine methyltransferase (EC 2.1.1.13)
Operon ahcY-COG1189-metF
  Element: TTTCCGAGGAGCGTT... at -147 (score 60)
  ahcY (Ajs_0618): Adenosylhomocysteinase (EC 3.3.1.1)
  COG1189 (Ajs_0619): S-adenosyl-L-methionine-dependent ribosomal RNA methyltransferase
  metF (Ajs_0620): 5,10-methylenetetrahydrofolate reductase (EC 1.5.1.20)
